Pathway figure: Simplified pathway for NAD metabolism
Paper: Sarm1 loss reduces axonal damage and improves cognitive outcome after repetitive mild closed head injury. Mark E. Maynard, et al. Exp Neurol. ;327:113207-113207. PMC7959192, F9
Possible Homo sapiens genes, matched automatically to the figure's text: NAMPT, NAPRT, SARM1

Caption: NAD+ is synthesized from two metabolic pathways: a de novo synthesis pathway from Na (and amino acids) or a recycling pathway. Sarm1 is a NAD+ consuming enzyme. Na: nicotinic acid; NaAD: nicotinic acid adenine dinucleotide; NAD+: nicotinamide adenine dinucleotide; NADSYN: Glutamine-dependent NAD(+) synthetase; NAM: nicotinamide; NaMN: nicotinic acid mononucleotide; NaMPT: Nicotinamide phosphoribosyltransferase; NaPRT: nicotinic acid phosphoribosyltransferase; NMN: nicotinamide mononucleotide; NMNAT: nicotinamide-nucleotide adenylyltransferase; Sarm1: Sterile Alpha and TIR Motif Containing 1; TBI: traumatic brain injury.
